Gegen Qinlian Decoction Ameliorates Hyperuricemia-Induced Renal Tubular Injury via Blocking the Inflammatory Signaling Pathway
Gegen Qinlian Decoction Ameliorates Hyperuricemia-Induced Renal Tubular Injury via Blocking the Inflammatory Signaling Pathway. Xiao-Jun Wang, et al. Front Pharmacol. 2021;12:665398. PMC8129546, F8

The mechanism of the protective effect of GGQLD in HUA-induced renal injury. The increased UA led to PTEC mitochondrial apoptosis and assembled NLRP3 inflammasomes and facilitated IL-1β maturation and thus inflamed the cells, which damaged the mitochondria and caused pyroptosis to lead to renal tubule damage. GGQLD protected cells from inhibiting the mitochondrial apoptotic pathways through capsase-9, caspase-8, and Bcl-2/Bax/caspase-3, thus alleviating inflammation via inhibition of NLRP3/caspase-1/IL-1β/GSDMD.

Possible Homo sapiens genes, matched automatically to the figure's text: BAX, NLRP3, GSDMD
